Relations of Homo sapiens ZFY in Comparative Toxicogenomics Database, through Pathway Commons

ZFY is affected by N(alpha)-methyl-L-tryptophan [PMID 31054353]; Resveratrol [PMID 23557933]; Vitamin E [PMID 19244175]; acrylamide [PMID 32763439]; aflatoxin B1 [PMID 27153756]; amphotericin B [PMID 28534445]; arsenite(3-) [PMID 23974009]; benzo[a]pyrene [PMID 26238291, 27901495]; bisphenol A [PMID 31601247]; butanal [PMID 26079696]; caffeine [PMID 35688186]; chromium atom [PMID 21437242]; clorgyline [PMID 19691856]; copper(II) sulfate [PMID 19549813]; crocidolite asbestos [PMID 18687144]; cyclosporin A [PMID 25562108]; formaldehyde [PMID 20655997]; hydroxyurea [PMID 33770205]; panobinostat [PMID 33770205]; pentanal [PMID 26079696]; potassium chromate [PMID 22714537]; sodium arsenite [PMID 28589171].